Kinetic measurements of one enzymatic reaction
Sulfolobus tokodaii: acrylyl-CoA reductase (NADPH) (EC 1.3.1.84), STK_04800 (Q975C8). Source: 3-hydroxypropionyl-coenzyme A dehydratase and acryloyl-coenzyme A reductase, enzymes of the autotrophic 3-hydroxypropionate/4-hydroxybutyrate cycle in the Sulfolobales (PMID 19429610).
  - reverse direction; rate law Michaelis-Menten; recombinant; pH 6, 65 °C; kcat 13 s^-1, Km(NADPH) 3.6e-05 M, concentration(NADPH) 6.25e-05 to 0.0005 M
  - reverse direction; rate law Michaelis-Menten; recombinant; pH 6, 65 °C; concentration(NADPH) 0.0005 M, kcat 13 s^-1, Km(Acryloyl-CoA) 3e-06 M

Reaction: NADP+ + Propanoyl-CoA <-> H+ + NADPH + Acryloyl-CoA (SABIO-RK)